Protein glycosylation in Gorilla gorilla gorilla (Western lowland gorilla)

Class: Protein modification

Member: Beta-1,3-galactosyltransferase 1, gene B3GALT1, UniProt Q7JK24, EC 2.4.1.86
  an N-acetyl-beta-D-glucosaminyl derivative + UDP-alpha-D-galactose => a beta-D-galactosyl-(1->3)-N-acetyl-beta-D-glucosaminyl derivative + UDP + H(+) [RHEA:53432]
  a beta-D-GlcNAc-(1->3)-beta-D-Gal-(1->4)-beta-D-Glc-(1<->1)-Cer(d18:1(4E)) + UDP-alpha-D-galactose => a beta-D-Gal-(1->3)-beta-D-GlcNAc-(1->3)-beta-D-Gal-(1->4)-beta-D-Glc-(1<->1')-Cer(d18:1(4E)) + UDP + H(+) [RHEA:16045]
  Cofactors: Mn(2+)
  Location: Golgi apparatus membrane; Single-pass type II membrane protein
Member: Beta-1,3-galactosyltransferase 5, gene B3GALT5, UniProt Q9N293, EC 2.4.1.-
  a globoside Gb4Cer (d18:1(4E)) + UDP-alpha-D-galactose => a globoside GalGb4Cer (d18:1(4E)) + UDP + H(+) [RHEA:41996]
  Location: Golgi apparatus membrane; Single-pass type II membrane protein
  Function: Catalyzes the transfer of Gal to GlcNAc-based acceptors with a preference for the core3 O-linked glycan GlcNAc(beta1,3)GalNAc structure. Can use glycolipid LC3Cer as an efficient acceptor (By similarity).
Member: Galactoside alpha-(1,2)-fucosyltransferase 1, gene FUT1, UniProt Q9TUD4, EC 2.4.1.69, 2.4.1.344
  a beta-D-galactosyl-(1->4)-N-acetyl-beta-D-glucosaminyl derivative + GDP-beta-L-fucose = an alpha-L-Fuc-(1->2)-beta-D-Gal-(1->4)-beta-D-GlcNAc derivative + GDP + H(+) [RHEA:50668]
  a ganglioside GA1 + GDP-beta-L-fucose => a ganglioside Fuc-GA1 + GDP + H(+) [RHEA:48320]
  a beta-D-Gal-(1->3)-beta-D-GlcNAc-(1->3)-beta-D-Gal-(1->4)-beta-D-Glc-(1<->1')-Cer(d18:1(4E)) + GDP-beta-L-fucose => alpha-L-fucosyl-(1->2)- beta-D-galactosyl-(1->3)-N-acetyl-beta-D-glucosaminyl-(1->3)-beta-D-galactosyl-(1->4)-beta-D-glucosyl-(1<->1')-N-acylsphing-4-enine + GDP + H(+) [RHEA:32175]
  a neolactoside nLc4Cer(d18:1(4E)) + GDP-beta-L-fucose => a neolactoside IV(2)-alpha-Fuc-nLc4Cer(d18:1(4E)) + GDP + H(+) [RHEA:48304]
  a ganglioside GM1 + GDP-beta-L-fucose => a ganglioside Fuc-GM1 + GDP + H(+) [RHEA:48292]
  beta-D-galactosyl-(1->3)-N-acetyl-D-galactosamine + GDP-beta-L-fucose => alpha-L-fucosyl-(1->2)-beta-D-galactosyl-(1->3)-N-acetyl-D-galactosamine + GDP + H(+) [RHEA:62964]
  Location: Golgi apparatus, Golgi stack membrane; Single-pass type II membrane protein
  Evidence for the pathway: by similarity
Member: Galactoside alpha-(1,2)-fucosyltransferase 2, gene FUT2, UniProt O77486, EC 2.4.1.69, 2.4.1.344
  a beta-D-galactosyl-(1->3)-N-acetyl-beta-D-glucosaminyl derivative + GDP-beta-L-fucose => an alpha-L-Fuc-(1->2)-beta-D-Gal-(1->3)-beta-D-GlcNAc derivative + GDP + H(+) [RHEA:50664]
  a beta-D-galactosyl-(1->4)-N-acetyl-beta-D-glucosaminyl derivative + GDP-beta-L-fucose => an alpha-L-Fuc-(1->2)-beta-D-Gal-(1->4)-beta-D-GlcNAc derivative + GDP + H(+) [RHEA:50668]
  a neolactoside nLc4Cer + GDP-beta-L-fucose => a neolactoside IV(2)-alpha-Fuc-nLc4Cer + GDP + H(+) [RHEA:48800]
  a neolactoside nLc4Cer(d18:1(4E)) + GDP-beta-L-fucose => a neolactoside IV(2)-alpha-Fuc-nLc4Cer(d18:1(4E)) + GDP + H(+) [RHEA:48304]
  a ganglioside GM1 + GDP-beta-L-fucose => a ganglioside Fuc-GM1 + GDP + H(+) [RHEA:48292]
  a ganglioside GA1 + GDP-beta-L-fucose => a ganglioside Fuc-GA1 + GDP + H(+) [RHEA:48320]
  Lc4Cer + GDP-beta-L-fucose => alpha-L-fucosyl-(1->2)-beta-D-galactosyl-(1->3)-N-acetyl-beta-D-glucosaminyl-(1->3)-beta-D-galactosyl-(1->4)-beta-D-glucosyl-(1<->1')-ceramide + GDP + H(+) [RHEA:48792]
  a beta-D-Gal-(1->3)-beta-D-GlcNAc-(1->3)-beta-D-Gal-(1->4)-beta-D-Glc-(1<->1')-Cer(d18:1(4E)) + GDP-beta-L-fucose => alpha-L-fucosyl-(1->2)- beta-D-galactosyl-(1->3)-N-acetyl-beta-D-glucosaminyl-(1->3)-beta-D-galactosyl-(1->4)-beta-D-glucosyl-(1<->1')-N-acylsphing-4-enine + GDP + H(+) [RHEA:32175]
  a ganglioside GD1b + GDP-beta-L-fucose => a ganglioside Fuc-GD1b + GDP + H(+) [RHEA:48324]
  a ganglioside GM1 (d18:1(4E)) + GDP-beta-L-fucose => a ganglioside Fuc-GM1 (d18:1(4E)) + GDP + H(+) [RHEA:42040]
  a globoside GalGb4Cer (d18:1(4E)) + GDP-beta-L-fucose => a globoside Globo-H (d18:1(4E)) + GDP + H(+) [RHEA:42044]
  a lactoside III(4)-a-Fuc-Lc4Cer + GDP-beta-L-fucose => a lactoside IV(2),III(4)-a-[Fuc]2-Lc4Cer + GDP + H(+) [RHEA:62616]
  beta-D-galactosyl-(1->3)-N-acetyl-D-galactosamine + GDP-beta-L-fucose => alpha-L-fucosyl-(1->2)-beta-D-galactosyl-(1->3)-N-acetyl-D-galactosamine + GDP + H(+) [RHEA:62964]
  Location: Golgi apparatus, Golgi stack membrane; Single-pass type II membrane protein
  Evidence for the pathway: by similarity
Member: 4-galactosyl-N-acetylglucosaminide 3-alpha-L-fucosyltransferase FUT5, gene FUT5, UniProt Q8HYJ7, EC 2.4.1.152, 2.4.1.65
  a beta-D-galactosyl-(1->3)-N-acetyl-beta-D-glucosaminyl derivative + GDP-beta-L-fucose => a beta-D-galactosyl-(1->3)-[alpha-L-fucosyl-(1->4)]-N-acetyl-beta-D-glucosaminyl derivative + GDP + H(+) [RHEA:23628]
  an N-acetyl-alpha-neuraminyl-(2->3)-beta-D-galactosyl-(1->4)-N-acetyl-beta-D-glucosaminyl derivative + GDP-beta-L-fucose => an alpha-Neu5Ac-(2->3)-beta-D-Gal-(1->4)-[alpha-L-Fuc-(1->3)]-beta-D-GlcNAc derivative + GDP + H(+) [RHEA:56076]
  an alpha-Neu5Ac-(2->3)-beta-D-Gal-(1->4)-beta-D-GlcNAc-(1->3)-beta-D-Gal-(1->4)-[alpha-L-Fuc-(1->3)]-beta-D-GlcNAc derivative + GDP-beta-L-fucose => an alpha-Neu5Ac-(2->3)-beta-D-Gal-(1->4)-[alpha-L-Fuc-(1->3)]-beta-D-GlcNAc-(1->3)-beta-D-Gal-(1->4)-[alpha-L-Fuc-(1->3)]-beta-D-GlcNAc derivative + GDP + H(+) [RHEA:52864]
  a beta-D-galactosyl-(1->4)-N-acetyl-beta-D-glucosaminyl derivative + GDP-beta-L-fucose => a beta-D-galactosyl-(1->4)-[alpha-L-fucosyl-(1->3)]-N-acetyl-beta-D-glucosaminyl derivative + GDP + H(+) [RHEA:14257]
  a neolactoside nLc4Cer + GDP-beta-L-fucose => a neolactoside III(3)-alpha-Fuc-nLc4Cer + GDP + H(+) [RHEA:48376]
  a neolactoside nLc6Cer + GDP-beta-L-fucose => beta-D-galactosyl-(1->4)-N-acetyl-beta-D-glucosaminyl-(1->3)-beta-D-galactosyl-(1->4)-[alpha-L-fucosyl-(1->3)]-N-acetyl-beta-D-glucosaminyl-(1->3)-beta-D-galactosyl-(1->4)-beta-D-glucosyl-(1<->1')-ceramide + GDP + H(+) [RHEA:48364]
  a neolactoside nLc6Cer(d18:1(4E)) + GDP-beta-L-fucose => a neolactoside III(3)-alpha-Fuc-nLc6Cer(d18:1(4E)) + GDP + H(+) [RHEA:48336]
  a neolactoside nLc4Cer(d18:1(4E)) + GDP-beta-L-fucose => a neolactoside III(3)-alpha-Fuc-nLc4Cer(d18:1(4E)) + GDP + H(+) [RHEA:48332]
  a neolactoside VI(3)-alpha-NeuNAc-nLc6Cer + GDP-beta-L-fucose => a neolactoside VI(3)-alpha-NeuAc,III(3)-alphaFuc-nLc6Cer + GDP + H(+) [RHEA:48352]
  beta-D-galactosyl-(1->4)-N-acetyl-D-glucosamine + GDP-beta-L-fucose => beta-D-galactosyl-(1->4)-[alpha-L-fucosyl-(1->3)]-N-acetyl-D-glucosamine + GDP + H(+) [RHEA:62824]
  N-acetyl-alpha-neuraminosyl-(2->3)-beta-D-galactosyl-(1->4)-N-acetyl-beta-D-glucosamine + GDP-beta-L-fucose => N-acetyl-alpha-neuraminosyl-(2->3)-beta-D-galactosyl-(1->4)-[alpha-L-fucosyl-(1->3)]-N-acetyl-beta-D-glucosamine + GDP + H(+) [RHEA:62836]
  alpha-L-Fuc-(1->2)-beta-D-Gal-(1->4)-D-GlcNAc + GDP-beta-L-fucose = alpha-L-Fuc-(1->2)-beta-D-Gal-(1->4)-[alpha-L-Fuc-(1->3)]-D-GlcNAc + GDP + H(+) [RHEA:62900]
  an alpha-Neu5Ac-(2->3)-beta-D-Gal-(1->3)-D-GlcNAc derivative + GDP-beta-L-fucose => an alpha-Neu5Ac-(2->3)-beta-D-Gal-(1->3)-[alpha-L-Fuc-(1->4)]-beta-D-GlcNAc derivative + GDP + H(+) [RHEA:62904]
  Location: Golgi apparatus, Golgi stack membrane; Single-pass type II membrane protein
  Function: Catalyzes preferentially the transfer of L-fucose, from a guanosine diphosphate-beta-L-fucose, to the N-acetyl-beta-D-glucosamine (GlcNAc) of an N-acetyllactosamine unit (type 2 chain) of an oligosaccharide, or a glycoprotein- and a glycolipid-linked N-acetyllactosamine unit via an alpha (1,3) linkage and participates in the surface expression of VIM-2, Lewis X/SSEA-1 and sialyl Lewis X antigens. Preferentially transfers fucose to the GlcNAc of an internal N-acetyllactosamine unit of a poly-N-acetyllactosamine chain acceptor substrate. Also catalyzes to a lesser extend the transfer of L-fucose to the GlcNAc of a type 1 (beta-D-galactosyl-(1->3)-N-acetyl-beta-D-glucosaminyl) or H-type 1 (alpha-L-Fuc-(1->2)-beta-D-Gal-(1->3)-D-GlcNAc) chain oligosaccharide via an alpha (1,4) linkage. Preferentially catalyzes sialylated type 2 oligosaccharide acceptors over neutral type 2 or H type 2 (alpha-L-Fuc-(1->2)-beta-D-Gal-(1->4)-D-GlcNAc) oligosaccharide acceptors. Lactose-based structures are also acceptor substrates.
  Evidence for the pathway: by similarity
Member: 4-galactosyl-N-acetylglucosaminide 3-alpha-L-fucosyltransferase FUT6, gene FUT6, UniProt Q8HYJ6, EC 2.4.1.152
  a beta-D-galactosyl-(1->4)-N-acetyl-beta-D-glucosaminyl derivative + GDP-beta-L-fucose => a beta-D-galactosyl-(1->4)-[alpha-L-fucosyl-(1->3)]-N-acetyl-beta-D-glucosaminyl derivative + GDP + H(+) [RHEA:14257]
  an N-acetyl-alpha-neuraminyl-(2->3)-beta-D-galactosyl-(1->4)-N-acetyl-beta-D-glucosaminyl derivative + GDP-beta-L-fucose => an alpha-Neu5Ac-(2->3)-beta-D-Gal-(1->4)-[alpha-L-Fuc-(1->3)]-beta-D-GlcNAc derivative + GDP + H(+) [RHEA:56076]
  an alpha-Neu5Ac-(2->3)-beta-D-Gal-(1->4)-beta-D-GlcNAc-(1->3)-beta-D-Gal-(1->4)-[alpha-L-Fuc-(1->3)]-beta-D-GlcNAc derivative + GDP-beta-L-fucose => an alpha-Neu5Ac-(2->3)-beta-D-Gal-(1->4)-[alpha-L-Fuc-(1->3)]-beta-D-GlcNAc-(1->3)-beta-D-Gal-(1->4)-[alpha-L-Fuc-(1->3)]-beta-D-GlcNAc derivative + GDP + H(+) [RHEA:52864]
  a neolactoside nLc6Cer + GDP-beta-L-fucose => beta-D-Gal-(1->4)-[alpha-L-Fuc-(1->3)]-beta-D-GlcNAc-(1->3)-beta-D-Gal-(1->4)-beta-D-GlcNAc-(1->3)-beta-D-Gal-(1->4)-beta-D-Glc-(1<->1')-Cer + GDP + H(+) [RHEA:48368]
  a neolactoside nLc6Cer + GDP-beta-L-fucose => beta-D-galactosyl-(1->4)-N-acetyl-beta-D-glucosaminyl-(1->3)-beta-D-galactosyl-(1->4)-[alpha-L-fucosyl-(1->3)]-N-acetyl-beta-D-glucosaminyl-(1->3)-beta-D-galactosyl-(1->4)-beta-D-glucosyl-(1<->1')-ceramide + GDP + H(+) [RHEA:48364]
  a neolactoside VI(3)-alpha-NeuNAc-nLc6Cer + GDP-beta-L-fucose => a neolactoside VI(3)-alpha-NeuAc,V(3)-alphaFuc-nLc6Cer + GDP + H(+) [RHEA:48356]
  beta-D-galactosyl-(1->4)-N-acetyl-D-glucosamine + GDP-beta-L-fucose => beta-D-galactosyl-(1->4)-[alpha-L-fucosyl-(1->3)]-N-acetyl-D-glucosamine + GDP + H(+) [RHEA:62824]
  N-acetyl-alpha-neuraminosyl-(2->3)-beta-D-galactosyl-(1->4)-N-acetyl-beta-D-glucosamine + GDP-beta-L-fucose => N-acetyl-alpha-neuraminosyl-(2->3)-beta-D-galactosyl-(1->4)-[alpha-L-fucosyl-(1->3)]-N-acetyl-beta-D-glucosamine + GDP + H(+) [RHEA:62836]
  lactose + GDP-beta-L-fucose => beta-D-galactosyl-(1->4)-[alpha-L-fucosyl-(1->3)]-D-glucose + GDP + H(+) [RHEA:62888]
  alpha-L-Fuc-(1->2)-beta-D-Gal-(1->4)-D-Glc + GDP-beta-L-fucose => alpha-L-Fuc-(1->2)-beta-D-Gal-(1->4)-[alpha-L-Fuc-(1->3)]-D-Glc + GDP + H(+) [RHEA:64016]
  a beta-D-galactosyl-(1->4)-N-acetyl-beta-D-6-sulfooxy-glucosaminyl derivative + GDP-beta-L-fucose = a beta-D-galactosyl-(1->4)-[alpha-L-fucosyl-(1->3)]-N-acetyl-beta-D-6-sulfooxy-glucosaminyl derivative + GDP + H(+) [RHEA:64032]
  Location: Golgi apparatus, Golgi stack membrane; Single-pass type II membrane protein. Golgi apparatus. Secreted
  Evidence for the pathway: by similarity
